Glycolysis in Teredinibacter turnerae (strain ATCC 39867 / T7901)

Class: Carbohydrate degradation

Sub-pathway: D-glyceraldehyde 3-phosphate and glycerone phosphate from D-glucose
Step 3 of 4: ATP-dependent 6-phosphofructokinase, gene pfkA (TERTU_0635), UniProt C5BNR1, EC 2.7.1.11
  beta-D-fructose 6-phosphate + ATP = beta-D-fructose 1,6-bisphosphate + ADP + H(+) [RHEA:16109]
  Cofactors: Mg(2+)
  Regulation: Allosterically activated by ADP and other diphosphonucleosides, and allosterically inhibited by phosphoenolpyruvate.
  Location: Cytoplasm
  Evidence for the pathway: by sequence model

Sub-pathway: pyruvate from D-glyceraldehyde 3-phosphate
Step 2 of 5: Phosphoglycerate kinase, gene pgk (TERTU_3969), UniProt C5BTP7, EC 2.7.2.3
  (2R)-3-phosphoglycerate + ATP = (2R)-3-phospho-glyceroyl phosphate + ADP [RHEA:14801]
  Location: Cytoplasm
  Evidence for the pathway: by sequence model
Step 3 of 5: 2,3-bisphosphoglycerate-dependent phosphoglycerate mutase, gene gpmA (TERTU_4427), UniProt C5BJ25, EC 5.4.2.11
  (2R)-2-phosphoglycerate = (2R)-3-phosphoglycerate [RHEA:15901]
  Evidence for the pathway: by sequence model
